TCF3 (transcription factor 3)
Homo sapiens, CollecTRI2

Regulator class: DNA-binding transcription factor
Content: signed links from curated resources and from text mining of abstracts (ExTRI2); counts in brackets are statements of an increase or a decrease

Activated targets (131):
- GLUL (glutamate-ammonia ligase): ExTRI2; PMID 27612942
- FLT3 (fms related receptor tyrosine kinase 3): ExTRI2; PMID 18941177
- CXCL8 (C-X-C motif chemokine ligand 8): ExTRI2; PMID 32818703
- ZAP70 (zeta chain of T cell receptor associated protein kinase 70): ExTRI2; PMID 27758892, 24153013
- EPB42 (erythrocyte membrane protein band 4.2): ExTRI2 (2 up, 0 down); PMID 16800816, 14560005
- SCX (scleraxis bHLH transcription factor): GOA; PMID 18361414
- ZNF423 (zinc finger protein 423): ExTRI2; PMID 33646306
- CCNL2 (cyclin L2): ExTRI2; PMID 11509675
- VEGFA (vascular endothelial growth factor A): ExTRI2; PMID 30980943
- SOX1 (SRY-box transcription factor 1): ExTRI2; PMID 32487737
- ID3 (inhibitor of DNA binding 3): ExTRI2, NTNU Curated (3 up, 0 down); PMID 22564737, 19122139
- KISS1 (KiSS-1 metastasis suppressor): ExTRI2, NTNU Curated (2 up, 0 down); PMID 21771727
- PTCRA (pre T cell antigen receptor alpha): ExTRI2, GEREDB (2 up, 0 down); PMID 17050604, 11870636, 12566462, 11490000
- ADIPOQ (adiponectin, C1Q and collagen domain containing): ExTRI2, NTNU Curated (2 up, 0 down); PMID 18669923, 18796641
- CCR9 (C-C motif chemokine receptor 9): ExTRI2; PMID 25710912
- ID2 (inhibitor of DNA binding 2): ExTRI2; PMID 19122139
- INSM1 (INSM transcriptional repressor 1): ExTRI2, NTNU Curated, Pavlidis2021; PMID 17300785, 12890672
- FN1 (fibronectin 1): ExTRI2, NTNU Curated (2 up, 0 down); PMID 17551956, 24632622, 25817725
- MAPRE2 (microtubule associated protein RP/EB family member 2): ExTRI2; PMID 16769568
- IL10 (interleukin 10): ExTRI2 (2 up, 0 down); PMID 24723679
- NDRG1 (N-myc downstream regulated 1): ExTRI2, NTNU Curated (4 up, 0 down); PMID 11237058
- STAT3 (signal transducer and activator of transcription 3): ExTRI2; PMID 30631148
- SIRT1 (sirtuin 1): ExTRI2; PMID 35587604
- PRL (prolactin): ExTRI2 (4 up, 0 down); PMID 3732145
- ATXN3 (ataxin 3): ExTRI2; PMID 15233999
- NR0B2 (nuclear receptor subfamily 0 group B member 2): ExTRI2, NTNU Curated, Pavlidis2021 (11 up, 0 down); PMID 14627819
- CR1 (complement C3b/C4b receptor 1 (Knops blood group)): GEREDB; PMID 16428437
- MMP7 (matrix metallopeptidase 7): ExTRI2; PMID 15669012
- YWHAG (tyrosine 3-monooxygenase/tryptophan 5-monooxygenase activation protein gamma): ExTRI2 (3 up, 0 down); PMID 23851690
- ERBB2 (erb-b2 receptor tyrosine kinase 2): ExTRI2; PMID 11544306
- ROR1 (ROR family WNT receptor 1): ExTRI2; PMID 30631148
- FOXO1 (forkhead box O1): ExTRI2, Pavlidis2021 (5 up, 0 down); PMID 21972416, 20543837
- CDKN1C (cyclin dependent kinase inhibitor 1C): ExTRI2, NTNU Curated (2 up, 0 down); PMID 16705184, 28939666
- MMP9 (matrix metallopeptidase 9): ExTRI2 (2 up, 0 down); PMID 26888969, 30083263
- GRIA1 (glutamate ionotropic receptor AMPA type subunit 1): NTNU Curated; PMID 22302822
- PHOX2B (paired like homeobox 2B): ExTRI2 (2 up, 0 down); PMID 21453680
- SOX9 (SRY-box transcription factor 9): ExTRI2; PMID 28803863
- SMARCC1 (SWI/SNF related BAF chromatin remodeling complex subunit C1): ExTRI2, NTNU Curated (4 up, 0 down); PMID 15016815, 16341126
- ERAP1 (endoplasmic reticulum aminopeptidase 1): ExTRI2; PMID 37690994
- PGR (progesterone receptor): ExTRI2; PMID 16868919
- IGHD (immunoglobulin heavy constant delta): ExTRI2 (3 up, 0 down); PMID 1714414, 36434987, 8890174, 1899229
- E2F1 (E2F transcription factor 1): ExTRI2 (5 up, 0 down); PMID 10666238
- CDKN1B (cyclin dependent kinase inhibitor 1B): ExTRI2, NTNU Curated (5 up, 1 down); PMID 19451188, 20191379, 30003124, 27314336, 19181846
- IFNG (interferon gamma): ExTRI2; PMID 32724060
- PDE1A (phosphodiesterase 1A): ExTRI2; PMID 9032278
- NOTCH1 (notch receptor 1): ExTRI2, SIGNOR, GEREDB, NTNU Curated (5 up, 1 down); PMID 22577461, 19605688, 32119078, 28514688
- WDR5 (WD repeat domain 5): ExTRI2; PMID 34728784
- IGLL1 (immunoglobulin lambda like polypeptide 1): ExTRI2, GEREDB, NTNU Curated (7 up, 1 down); PMID 19752184, 12748286, 15030778, 10779354, 20022378
- HBB (hemoglobin subunit beta): ExTRI2; PMID 3008095
- GYPA (glycophorin A (MNS blood group)): ExTRI2 (2 up, 0 down); PMID 14749362
- ACTA2 (actin alpha 2, smooth muscle): ExTRI2 (2 up, 0 down); PMID 17551956, 32708589
- SEMA3F (semaphorin 3F): ExTRI2, GEREDB (4 up, 0 down); PMID 20388805
- FGF10 (fibroblast growth factor 10): ExTRI2, NTNU Curated (2 up, 0 down); PMID 22972545
- RAG1 (recombination activating 1): ExTRI2, TRRUST, Pavlidis2021 (4 up, 0 down); PMID 21655267, 1714414, 30545902, 10435576, 28514688, 8001125
- ITPR1 (inositol 1,4,5-trisphosphate receptor type 1): ExTRI2; PMID 10098882
- EBF1 (EBF transcription factor 1): ExTRI2, GEREDB (11 up, 0 down); PMID 20207529, 16464566, 17101802, 18538592, 25123279, 19122139, 12415115, 12077253 and 2 more
- ID1 (inhibitor of DNA binding 1): ExTRI2, NTNU Curated (4 up, 1 down); PMID 17490644, 22564737, 37607071, 27467586, 16007194
- SYK (spleen associated tyrosine kinase): ExTRI2; PMID 27758892
- CD4 (CD4 molecule): ExTRI2, TRRUST, NTNU Curated; PMID 17486074, 8355705
- DNTT (DNA nucleotidylexotransferase): ExTRI2 (2 up, 0 down); PMID 8890174, 12415115
- MYOG (myogenin): ExTRI2, GEREDB (2 up, 1 down); PMID 15322112, 16901893, 31243342, 8065355
- AICDA (activation induced cytidine deaminase): ExTRI2, TRRUST, GEREDB (11 up, 1 down); PMID 18203819, 16785535, 15663361, 21241451, 14764681, 22337716, 24747958, 14581609 and 2 more
- POU2F2 (POU class 2 homeobox 2): Pavlidis2021; PMID 1714414
- GJD2 (gap junction protein delta 2): ExTRI2; PMID 22729650
- BIRC5 (baculoviral IAP repeat containing 5): NTNU Curated (3 up, 0 down); PMID 19887369
- DBP (D-box binding PAR bZIP transcription factor): ExTRI2; PMID 9571207
- CD79A (CD79a molecule): ExTRI2, GOA (3 up, 0 down); PMID 12446773, 15361869, 11994467, 12415115, 8001125
- COL1A2 (collagen type I alpha 2 chain): TFactS; PMID 19828133
- CKM (creatine kinase, M-type): ExTRI2, GEREDB, NTNU Curated (4 up, 1 down); PMID 18211587, 12493738, 1644289, 1313772
- FAM201A (family with sequence similarity 201 member A): ExTRI2; PMID 33011533
- TLE6 (TLE family member 6, subcortical maternal complex member): GEREDB; PMID 11486032
- SOCS3 (suppressor of cytokine signaling 3): ExTRI2; PMID 27974197
- RAG2 (recombination activating 2): ExTRI2, Pavlidis2021 (2 up, 0 down); PMID 21655267, 28514688, 10435576, 12415115
- CD274 (CD274 molecule): ExTRI2; PMID 37723150
- TAGLN (transgelin): ExTRI2, NTNU Curated (2 up, 0 down); PMID 17551956
- FOXD4 (forkhead box D4): ExTRI2; PMID 32487737
- NTRK2 (neurotrophic receptor tyrosine kinase 2): ExTRI2 (3 up, 0 down); PMID 19801649, 15024057
- FH (fumarate hydratase): ExTRI2; PMID 9032278
- GFI1B (growth factor independent 1B transcriptional repressor): ExTRI2; PMID 17272506
- TNFRSF13C (TNF receptor superfamily member 13C): ExTRI2; PMID 31380267
- IGHE (immunoglobulin heavy constant epsilon): ExTRI2; PMID 12483209
- CD19 (CD19 molecule): ExTRI2 (3 up, 1 down); PMID 20022378, 8001125
- CIITA (class II major histocompatibility complex transactivator): ExTRI2 (5 up, 0 down); PMID 15242870, 25631773
- PAX5 (paired box 5): ExTRI2, GEREDB (8 up, 0 down); PMID 8639790, 15030778, 12477815, 18538592, 8001125, 10435576, 19122139, 22531924
- CDKN3 (cyclin dependent kinase inhibitor 3): ExTRI2 (2 up, 0 down); PMID 28939666, 12493738
- EOMES (eomesodermin): ExTRI2; PMID 37082965
- CD38 (CD38 molecule): ExTRI2, HTRI, NTNU Curated (5 up, 0 down); PMID 21212793
- CCND3 (cyclin D3): ExTRI2, NTNU Curated, Pavlidis2021 (5 up, 0 down); PMID 11509675, 15367695, 24492847, 32449435
- TRBV20OR9-2 (T cell receptor beta variable 20/OR9-2 (non-functional)): ExTRI2 (7 up, 0 down); PMID 17442955, 14685278, 22544934, 11588043, 18093538
- RORA (RAR related orphan receptor A): ExTRI2; PMID 28744254
- VPREB1 (V-set pre-B cell surrogate light chain 1): ExTRI2, TFactS, Pavlidis2021 (5 up, 2 down); PMID 11994467, 9252117, 19428458, 20022378, 12415115, 10989124
- SNAI1 (snail family transcriptional repressor 1): ExTRI2, NTNU Curated (4 up, 0 down); PMID 23424071, 31560827, 34145034
- FOXP3 (forkhead box P3): ExTRI2, IntAct, NTNU Curated (8 up, 2 down); PMID 21131965, 29270752, 20414968, 27974197, 30413714, 20931702
- CCND1 (cyclin D1): ExTRI2; PMID 29256825, 37868974
- BMP4 (bone morphogenetic protein 4): ExTRI2; PMID 32139667
- BMI1 (BMI1 proto-oncogene, polycomb ring finger): ExTRI2; PMID 14536079
- PSMB5 (proteasome 20S subunit beta 5): ExTRI2; PMID 15030778
- SPIB (Spi-B transcription factor): ExTRI2; PMID 27974197
- IGF1 (insulin like growth factor 1): ExTRI2; PMID 9731712
- IL9 (interleukin 9): ExTRI2 (2 up, 1 down); PMID 37867222, 26322481
- SLC1A2 (solute carrier family 1 member 2): ExTRI2; PMID 27612942
- CDH5 (cadherin 5): ExTRI2 (3 up, 0 down); PMID 17242194
- CDKN1A (cyclin dependent kinase inhibitor 1A): ExTRI2, TRRUST, SIGNOR, NTNU Curated, Pavlidis2021 (37 up, 6 down); PMID 15856770, 23684607, 19125693, 22564737, 11585922, 12493738, 15555546, 18211587 and 18 more
- WNT16 (Wnt family member 16): ExTRI2, NTNU Curated (4 up, 0 down); PMID 10500199, 19101069, 16007226
- FAM3A (FAM3 metabolism regulating signaling molecule A): ExTRI2; PMID 9032278
- G6PC1 (glucose-6-phosphatase catalytic subunit 1): ExTRI2; PMID 19548314
- ACTA1 (actin alpha 1, skeletal muscle): ExTRI2; PMID 32708589
- TRAJ60 (T cell receptor alpha joining 60 (pseudogene)): ExTRI2; PMID 11490000
- SNAI2 (snail family transcriptional repressor 2): ExTRI2; PMID 12398892
- LCK (LCK proto-oncogene, Src family tyrosine kinase): ExTRI2; PMID 27758892
- NPPA (natriuretic peptide A): ExTRI2; PMID 36302622, 35029280
- CCN2 (cellular communication network factor 2): ExTRI2, NTNU Curated (2 up, 0 down); PMID 17551956
- CNOT12 (CCR4-NOT transcription complex subunit 12): ExTRI2 (2 up, 0 down); PMID 33011533
- DCTN6 (dynactin subunit 6): ExTRI2 (2 up, 0 down); PMID 21551245, 19451188
- MIR223 (microRNA 223): ExTRI2 (2 up, 0 down); PMID 20802470
- CSF3R (colony stimulating factor 3 receptor): ExTRI2; PMID 9696044
- NUP62 (nucleoporin 62): ExTRI2 (2 up, 0 down); PMID 35209718
- IL7R (interleukin 7 receptor): ExTRI2, GEREDB (2 up, 0 down); PMID 18958875, 9705952, 38058209
- STMN1 (stathmin 1): ExTRI2; PMID 23000483
- HNF1A (HNF1 homeobox A): ExTRI2 (2 up, 0 down); PMID 34037532
- F9 (coagulation factor IX): ExTRI2; PMID 10073576
- MYCN (MYCN proto-oncogene, bHLH transcription factor): ExTRI2; PMID 15210745
- COL1A1 (collagen type I alpha 1 chain): ExTRI2; PMID 17430895
- TCF4 (transcription factor 4): ExTRI2; PMID 30705426, 8649400
- MSH2 (mutS homolog 2): ExTRI2; PMID 24990612
- CNN1 (calponin 1): NTNU Curated; PMID 17551956
- TLE2 (TLE family member 2, transcriptional corepressor): GEREDB; PMID 11486032
- IL17A (interleukin 17A): ExTRI2; PMID 24064669
- PTGDR (prostaglandin D2 receptor): ExTRI2 (2 up, 0 down); PMID 34037532
- ANG (angiogenin): ExTRI2 (3 up, 0 down); PMID 10595312, 9032278
- INS (insulin): ExTRI2, TRRUST, NTNU Curated (14 up, 0 down); PMID 10567574, 9665477, 15862113, 8552091, 9685329, 9353292, 10636926, 7708065 and 6 more

Repressed targets (84):
- ABCB1 (ATP binding cassette subfamily B member 1): ExTRI2; PMID 16206189
- ABCC8 (ATP binding cassette subfamily C member 8): ExTRI2; PMID 12916872
- ALB (albumin): ExTRI2; PMID 11273775
- ASCL1 (achaete-scute family bHLH transcription factor 1): ExTRI2; PMID 15318167, 19350686
- ATF3 (activating transcription factor 3): ExTRI2 (0 up, 4 down); PMID 20498046, 27791078, 34728784
- ATG5 (autophagy related 5): ExTRI2; PMID 36651950
- BBC3 (BCL2 binding component 3): ExTRI2, TRRUST, SIGNOR, DoRothEA_A (0 up, 7 down); PMID 23684607
- BRCA1 (BRCA1 DNA repair associated): ExTRI2; PMID 27894958
- CASP3 (caspase 3): ExTRI2; PMID 11782430
- CBFA2T3 (CBFA2/RUNX1 partner transcriptional co-repressor 3): ExTRI2; PMID 16407974
- CCL20 (C-C motif chemokine ligand 20): ExTRI2; PMID 37721971
- CCND2 (cyclin D2): ExTRI2, NTNU Curated (3 up, 1 down); PMID 11509675, 20498046, 37868974
- CD177 (CD177 molecule): ExTRI2; PMID 12916872
- CD5 (CD5 molecule): ExTRI2, GEREDB, Pavlidis2021 (0 up, 5 down); PMID 15001710
- CDH1 (cadherin 1): ExTRI2, TRRUST, SIGNOR, NTNU Curated, Pavlidis2021 (1 up, 37 down); PMID 20053763, 26212009, 12508111, 11309385, 17490644, 23555842, 25817725, 15181457 and 12 more
- CDK6 (cyclin dependent kinase 6): ExTRI2, TRRUST, DoRothEA_A (0 up, 5 down); PMID 21788410, 21536647, 16782810
- CDKN2A (cyclin dependent kinase inhibitor 2A): ExTRI2, HTRI, NTNU Curated (5 up, 2 down); PMID 15138269, 20194619, 14536079, 28346462
- CDKN2B (cyclin dependent kinase inhibitor 2B): ExTRI2 (1 up, 1 down); PMID 19451188, 28346462
- CEMIP (cell migration inducing hyaluronidase 1): ExTRI2; PMID 34728784
- CHRM3 (cholinergic receptor muscarinic 3): ExTRI2; PMID 30759717
- CR2 (complement C3d receptor 2): ExTRI2, HTRI, TRRUST, SIGNOR, DoRothEA_A (2 up, 3 down); PMID 11739509, 25817480, 17513763
- CRIPTO3 (cripto, EGF-CFC family member 3): ExTRI2; PMID 33144398
- CTNNB1 (catenin beta 1): ExTRI2 (0 up, 2 down); PMID 30520117, 34728784
- CYBB (cytochrome b-245 beta chain): ExTRI2; PMID 12916872
- DSCR4 (Down syndrome critical region 4): NTNU Curated; PMID 18086574
- EGFR (epidermal growth factor receptor): ExTRI2; PMID 19115345
- ESRRB (estrogen related receptor beta): ExTRI2, GEREDB (0 up, 2 down); PMID 18483421, 23040478, 3848011
- EXO1 (exonuclease 1): ExTRI2, TRRUST (0 up, 3 down); PMID 19698732
- F8 (coagulation factor VIII): ExTRI2; PMID 11273775
- FGF4 (fibroblast growth factor 4): ExTRI2; PMID 18483421
- FGFR2 (fibroblast growth factor receptor 2): ExTRI2, NTNU Curated (2 up, 2 down); PMID 22972545, 15310760
- FPGS (folylpolyglutamate synthase): ExTRI2, NTNU Curated (0 up, 2 down); PMID 20538338
- GATA1 (GATA binding protein 1): ExTRI2; PMID 15030778
- GATA3 (GATA binding protein 3): ExTRI2; PMID 23297135, 17272506
- GCG (glucagon): GEREDB, NTNU Curated; PMID 9685329
- GLB1 (galactosidase beta 1): ExTRI2 (1 up, 1 down); PMID 30003124, 10364357
- HNRNPA1 (heterogeneous nuclear ribonucleoprotein A1): ExTRI2; PMID 12916872
- KCNH1 (potassium voltage-gated channel subfamily H member 1): ExTRI2 (0 up, 2 down); PMID 25495694
- KLF4 (KLF transcription factor 4): ExTRI2 (1 up, 1 down); PMID 20498046, 28803863
- KRT18 (keratin 18): ExTRI2 (1 up, 1 down); PMID 31085716, 22644989
- KRT19 (keratin 19): ExTRI2; PMID 31085716
- LEF1 (lymphoid enhancer binding factor 1): ExTRI2 (0 up, 2 down); PMID 22573616
- LEP (leptin): ExTRI2; PMID 36134334
- LINC00173 (long independently transcribed non-coding RNA 173): ExTRI2 (1 up, 1 down); PMID 35719952
- LTA (lymphotoxin alpha): CytReg (0 up, 2 down); PMID 15052269
- MAPK14 (mitogen-activated protein kinase 14): ExTRI2; PMID 35239510
- MCL1 (MCL1 apoptosis regulator, BCL2 family member): ExTRI2 (1 up, 1 down); PMID 21551245, 35701409
- MCPH1 (microcephalin 1): ExTRI2; PMID 27894958
- MIR320A (microRNA 320a): ExTRI2 (1 up, 1 down); PMID 24454819
- MYC (MYC proto-oncogene, bHLH transcription factor): ExTRI2, TRRUST, NTNU Curated (4 up, 8 down); PMID 22384858, 21788410, 22564737, 30003124, 31735627, 12916872, 18981238, 35001521 and 3 more
- MYOD1 (myogenic differentiation 1): ExTRI2 (1 up, 1 down); PMID 10833525, 16007194
- NANOG (Nanog homeobox): ExTRI2, NTNU Curated (2 up, 8 down); PMID 16894029, 18483421, 18347094, 28803863, 29299140
- NEUROG1 (neurogenin 1): ExTRI2; PMID 24832538
- NFIL3 (nuclear factor, interleukin 3 regulated): ExTRI2 (0 up, 2 down); PMID 15310760
- NODAL (nodal growth differentiation factor): ExTRI2 (0 up, 3 down); PMID 20498046, 25669884, 33144398
- NOP56 (NOP56 ribonucleoprotein): ExTRI2; PMID 12916872
- NOTCH3 (notch receptor 3): ExTRI2; PMID 30119050
- NPM1 (nucleophosmin 1): ExTRI2; PMID 12916872
- NQO1 (NAD(P)H quinone dehydrogenase 1): ExTRI2 (0 up, 2 down); PMID 11085512
- NR5A2 (nuclear receptor subfamily 5 group A member 2): ExTRI2; PMID 24648413
- NTN1 (netrin 1): ExTRI2 (0 up, 2 down); PMID 36605621
- OSM (oncostatin M): ExTRI2; PMID 34037532
- PLN (phospholamban): ExTRI2; PMID 15231818
- PODXL (podocalyxin like): ExTRI2; PMID 34422820
- PORCN (porcupine O-acyltransferase): ExTRI2; PMID 22412863
- POU5F1 (POU class 5 homeobox 1): ExTRI2, TRRUST, NTNU Curated (1 up, 7 down); PMID 21725619, 18467660, 20549546, 18347094, 28803863, 29382819, 18483421
- PTPN6 (protein tyrosine phosphatase non-receptor type 6): ExTRI2; PMID 32449435, 24492847
- RUNX1 (RUNX family transcription factor 1): ExTRI2 (1 up, 1 down); PMID 32276273, 11486032
- SATB2 (SATB homeobox 2): ExTRI2; PMID 28939666
- SLC19A1 (solute carrier family 19 member 1): ExTRI2; PMID 15630450
- SOX2 (SRY-box transcription factor 2): ExTRI2; PMID 18483421
- SRM (spermidine synthase): ExTRI2; PMID 12916872
- STMN2 (stathmin 2): ExTRI2; PMID 20498046
- TAL1 (TAL bHLH transcription factor 1, erythroid differentiation factor): ExTRI2; PMID 12477815
- TBX3 (T-box transcription factor 3): ExTRI2, GEREDB (0 up, 2 down); PMID 18483421
- TCF7 (transcription factor 7): ExTRI2 (1 up, 1 down); PMID 23536629, 15030778
- TCL1A (TCL1 family AKT coactivator A): ExTRI2, GEREDB (0 up, 2 down); PMID 18483421
- TGFB1 (transforming growth factor beta 1): ExTRI2; PMID 20549546
- TLE1 (TLE family member 1, transcriptional corepressor): ExTRI2; PMID 12916872
- TP53 (tumor protein p53): ExTRI2; PMID 35001521
- UNG (uracil DNA glycosylase): ExTRI2, NTNU Curated (0 up, 3 down); PMID 24747958
- VDR (vitamin D receptor): NTNU Curated; PMID 19502595
- VPREB3 (V-set pre-B cell surrogate light chain 3): ExTRI2; PMID 24493312
- YAP1 (Yes1 associated transcriptional regulator): ExTRI2, NTNU Curated (1 up, 3 down); PMID 24369055

Targets with no sign in the literature, given a positive sign by the database's default rules (86):
- ANGPT1 (angiopoietin 1): ExTRI2; PMID 24632622
- APAF1 (apoptotic peptidase activating factor 1): ExTRI2; PMID 27166193
- AURKB (aurora kinase B): ExTRI2; PMID 24153013
- BCL2 (BCL2 apoptosis regulator): ExTRI2; PMID 21072044
- BIK (BCL2 interacting killer): ExTRI2; PMID 27166193
- BOK (BCL2 family apoptosis regulator BOK): ExTRI2; PMID 27166193
- BST1 (bone marrow stromal cell antigen 1): ExTRI2; PMID 9030974
- BTNL2 (butyrophilin like 2): ExTRI2; PMID 12415115
- CCN4 (cellular communication network factor 4): ExTRI2; PMID 34422820
- CD79B (CD79b molecule): ExTRI2; PMID 11994467, 12415115
- COL2A1 (collagen type II alpha 1 chain): ExTRI2; PMID 19828133
- CSF2 (colony stimulating factor 2): ExTRI2; PMID 24632622
- CXCR5 (C-X-C motif chemokine receptor 5): ExTRI2; PMID 27487330
- CYP19A1 (cytochrome P450 family 19 subfamily A member 1): ExTRI2; PMID 23085504
- DCBLD2 (discoidin, CUB and LCCL domain containing 2): ExTRI2; PMID 36727359
- DISC1 (DISC1 scaffold protein): ExTRI2; PMID 31098296
- E2F2 (E2F transcription factor 2): ExTRI2; PMID 22266796
- ELL (elongation factor for RNA polymerase II): ExTRI2; PMID 24153013
- FASLG (Fas ligand): ExTRI2; PMID 27166193
- FCER2 (Fc epsilon receptor II): ExTRI2, Pavlidis2021; PMID 17513763
- FGF11 (fibroblast growth factor 11): ExTRI2; PMID 15944803
- FGF20 (fibroblast growth factor 20): ExTRI2; PMID 15944804
- FGF23 (fibroblast growth factor 23): ExTRI2; PMID 16012775, 26792657
- FGF6 (fibroblast growth factor 6): ExTRI2; PMID 16012775
- FOS (Fos proto-oncogene, AP-1 transcription factor subunit): ExTRI2; PMID 36727359
- FOXH1 (forkhead box H1): ExTRI2; PMID 21828274
- GATA2 (GATA binding protein 2): ExTRI2; PMID 20194619
- GHR (growth hormone receptor): ExTRI2; PMID 34074802
- HLA-C (major histocompatibility complex, class I, C): ExTRI2; PMID 15473256
- HOXB4 (homeobox B4): ExTRI2; PMID 7729685
- HPN (hepsin): NTNU Curated; PMID 10411637
- HTR2A (5-hydroxytryptamine receptor 2A): NTNU Curated; PMID 20941551
- IGFBP6 (insulin like growth factor binding protein 6): TFactS
- IGLL5 (immunoglobulin lambda like polypeptide 5): ExTRI2; PMID 10933599, 11535632
- IL5RA (interleukin 5 receptor subunit alpha): ExTRI2, TRRUST; PMID 19231596, 21986312
- JAG2 (jagged canonical Notch ligand 2): ExTRI2; PMID 10662552
- JCHAIN (joining chain of multimeric IgA and IgM): ExTRI2; PMID 19467243
- JUND (JunD proto-oncogene, AP-1 transcription factor subunit): ExTRI2; PMID 25273558
- KIT (KIT proto-oncogene, receptor tyrosine kinase): ExTRI2; PMID 12239153
- LCN2 (lipocalin 2): ExTRI2; PMID 24909826
- LEFTY1 (left-right determination factor 1): Pavlidis2021; PMID 21828274
- LHCGR (luteinizing hormone/choriogonadotropin receptor): ExTRI2; PMID 23754802
- LMO2 (LIM domain only 2): ExTRI2; PMID 21072044
- MB (myoglobin): TFactS
- MBP (myelin basic protein): ExTRI2; PMID 7531995
- MEGF6 (multiple EGF like domains 6): ExTRI2; PMID 34422820
- MIR17HG (miR-17-92a-1 cluster host gene): ExTRI2; PMID 33293632
- MPL (MPL proto-oncogene, thrombopoietin receptor): ExTRI2; PMID 19181846
- NFE2 (nuclear factor, erythroid 2): NTNU Curated; PMID 16763211
- NFKBIL1 (NFKB inhibitor like 1): ExTRI2, HTRI; PMID 15473256
- NKX2-2 (NK2 homeobox 2): ExTRI2; PMID 21775418
- NR4A1 (nuclear receptor subfamily 4 group A member 1): ExTRI2; PMID 28674186
- NTSR1 (neurotensin receptor 1): TFactS
- OLIG2 (oligodendrocyte transcription factor 2): ExTRI2; PMID 21775418
- OPTN (optineurin): ExTRI2; PMID 28993189
- PBX1 (PBX homeobox 1): ExTRI2; PMID 8183558
- PCSK6 (proprotein convertase subtilisin/kexin type 6): ExTRI2; PMID 11736660
- PIK3CD (phosphatidylinositol-4,5-bisphosphate 3-kinase catalytic subunit delta): ExTRI2; PMID 27461063
- PIP (prolactin induced protein): ExTRI2; PMID 9671474
- PPP3CA (protein phosphatase 3 catalytic subunit alpha): ExTRI2; PMID 24648413
- PRKCZ (protein kinase C zeta): ExTRI2; PMID 24990612
- PSMD10 (proteasome 26S subunit, non-ATPase 10): ExTRI2; PMID 32960116
- PTBP1 (polypyrimidine tract binding protein 1): ExTRI2; PMID 35299889
- PTH (parathyroid hormone): ExTRI2; PMID 17095575
- RASSF1 (Ras association domain family member 1): ExTRI2; PMID 29382819
- RB1 (RB transcriptional corepressor 1): ExTRI2; PMID 30003124
- SCT (secretin): HTRI; PMID 15118068
- SDCBP2 (syndecan binding protein 2): ExTRI2; PMID 37714445
- SHISA7 (shisa family member 7): ExTRI2; PMID 36727359
- SLIT3 (slit guidance ligand 3): ExTRI2; PMID 16211308
- SRPX2 (sushi repeat containing protein X-linked 2): ExTRI2; PMID 19065654
- ST6GAL2 (ST6 beta-galactoside alpha-2,6-sialyltransferase 2): ExTRI2; PMID 36727359
- TCF12 (transcription factor 12): ExTRI2; PMID 8649400, 16888348
- TFPT (TCF3 fusion partner): ExTRI2; PMID 11700047
- TGFB3 (transforming growth factor beta 3): ExTRI2; PMID 34422820
- TLE5 (TLE family member 5, transcriptional modulator): ExTRI2; PMID 7916324
- TNF (tumor necrosis factor): ExTRI2; PMID 24632622
- TNFRSF10A (TNF receptor superfamily member 10a): ExTRI2; PMID 27166193
- TNFSF8 (TNF superfamily member 8): ExTRI2; PMID 9349718
- TRDC (T cell receptor delta constant): ExTRI2; PMID 11588043
- TRIB2 (tribbles pseudokinase 2): ExTRI2, NTNU Curated; PMID 22897851
- TXNIP (thioredoxin interacting protein): ExTRI2; PMID 36727359
- VANGL1 (VANGL planar cell polarity protein 1): ExTRI2; PMID 15809738
- WNT2B (Wnt family member 2B): ExTRI2; PMID 34422820
- WNT5A (Wnt family member 5A): ExTRI2; PMID 15754042
- ZIC5 (Zic family zinc finger 5): ExTRI2; PMID 24648413
